Pathway figure: Benchmarking recombinant Pichia pastoris for 3‐hydroxypropionic acid production from glycerol
Paper: Benchmarking recombinant Pichia pastoris for 3‐hydroxypropionic acid production from glycerol. Albert Fina, et al. Microb Biotechnol. 2021 Jul;14(4):1671-1682. PMC8313290, F1

Caption: Simplified representation of the conversion of glycerol to 3‐HP through the malonyl‐CoA route. The metabolic engineering targets to increase the availability of the precursors of the malonyl‐CoA to 3‐HP pathway are included. Acc, acetyl‐CoA carboxylase; cPos5, cytosolic NADH kinase; MCR (C‐ter), C‐terminal domain of malonyl‐CoA reductase; MCR (N‐ter), N‐terminal domain of malonyl‐CoA reductase.
